Pathway figure: Brain as a source and a target of prolactin in mammals
Paper: The brain as a source and a target of prolactin in mammals. Ana R. Costa-Brito, et al. Neural Regen Res. 2022 Aug;17(8):1695-1702. PMC8820687, F1
Text mining of the figure suggests these Homo sapiens genes: PRLR, GRB2, PRL, JAK2, SRC, GALT

Caption: Main signaling pathways elicited by the activation of the long and short prolactin receptor isoforms.The action of prolactin (PRL) is initiated by its binding to a prolactin receptor (PRLR) homodimer, forming a heterotrimeric complex. PRL binding to the long form of PRLR triggers distinct signaling cascades that ultimately culminate in the regulation of gene transcription. The main activation pathway of PRL is the JAK/STAT pathway, but prolactin is also able to induce the PI3K/AKT pathway. The MAPK/ERK is another signaling pathway triggered by prolactin binding to both PRLR isoforms. The activation of this pathway involves the SHC, Grb2, SOS, Ras and Raf cascades. It is also believed that the activation of the PRLR-short form inhibits the expression of FOXO3 and Galt, involved in the metabolism of galactose to glucose, possibly leading to developmental defects. However, the exact mechanism of action of this pathway remains unidentified. AKT: Protein kinase B; ERK: extracellular signal regulated kinase; FOXO3: forkhead transcription factor 3; Galt: galactose-1-phosphate uridyltransferase; Grb2: growth factor receptor-bound protein 2; JAK2: Janus kinase 2; MAPK: mitogen-activated protein kinase; MAPKK: MAPK kinase; PI3K: phosphatidylinositol 3-kinase; Raf: rapidly accelerated fibrosarcoma; Ras: Rat sarcoma; SHC: SHC-transforming protein 1; SOS: son of sevenless; Src: proto-oncogene tyrosine-protein kinase Src; STAT5: signal transducer and activator of transcription 5.
